Solute carrier family 14 (Urea transporter), member 1 (Kidd blood group) (gene SLC14A1, UniProt Q2KJI0, BMDBP02166)

Organism: Bos taurus
Type: enzyme
General function: Involved in urea transmembrane transporter activity

Associated metabolites
Urea; Water